EEF1A1P5
Organism: Homo sapiens
Identifier: Q5VTE0
Protein name: Putative elongation factor 1-alpha-like 3

Regulation collected from pathway and interaction resources:
EEF1B2+EEF1D+EEF1G complex activates EEF1A1P5 [SIGNOR; PMID 23699257]

Intercellular roles and location: ecm, intracellular